Glutathione Disulfide
Cervus elaphus, Comparative Toxicogenomics Database, MeSH D019803

Effects on cell and tissue processes:
- [Industrial Waste affects glutathione metabolic process] which results in increased abundance of Glutathione Disulfide, in Spleen (PMID 23344983)
